Galactosylceramide sulfotransferase (gene GAL3ST1, UniProt A6QNK1, BMDBP00080)

Organism: Bos taurus
Type: enzyme
EC: 2.8.2.11
General function: Involved in galactosylceramide sulfotransferase activity
Specific function: Catalyzes the sulfation of membrane glycolipids. Seems to prefer beta-glycosides at the non-reducing termini of sugar chains attached to a lipid moiety. Catalyzes the synthesis of HSO3-3-galactosylceramide (sulfatide), a major lipid component of the myelin sheath and of HSO3-3-monogalactosylalkylacylglycerol (seminolipid), present in spermatocytes. Also acts on lactosylceramide, galactosyl 1-alkyl-2-sn-glycerol and galactosyl diacylglycerol (in vitro) (By similarity).

Reactions:
Galactosylceramide (d18:1/16:0) + Phosphoadenosine phosphosulfate => 3-O-Sulfogalactosylceramide (d18:1/24:0) + Adenosine 3',5'-diphosphate
Galabiosylceramide (d18:1/22:0) + Phosphoadenosine phosphosulfate => Galabiosylceramide-sulfate + Adenosine 3',5'-diphosphate

Pathways:
Lipid metabolism; Sphingolipid Metabolism (SMP0087244)

Associated metabolites:
3-O-Sulfogalactosylceramide (d18:1/24:0); Adenosine 3',5'-diphosphate; Phosphoadenosine phosphosulfate; Galactosylceramide (d18:1/16:0); Galactosylceramide (d18:1/18:0); Galactosylceramide (d18:1/20:0); Galactosylceramide (d18:1/22:0); Galactosylceramide (d18:1/24:1(15Z)); Galactosylceramide (d18:1/26:1(17Z)); Galactosylceramide (d18:1/18:1(9Z)); 3-O-Sulfogalactosylceramide (d18:1/12:0); 3-O-Sulfogalactosylceramide (d18:1/14:0); 3-O-Sulfogalactosylceramide (d18:1/16:0); 3-O-Sulfogalactosylceramide (d18:1/18:0); 3-O-Sulfogalactosylceramide (d18:1/20:0); 3-O-Sulfogalactosylceramide (d18:1/22:0); 3-O-Sulfogalactosylceramide (d18:1/18:1(9Z)); 3-O-Sulfogalactosylceramide (d18:1/24:1(15Z)); 3-O-Sulfogalactosylceramide (d18:1/26:1(17Z)); Galactosylceramide (d18:1/12:0); Galactosylceramide (d18:1/14:0)